5-hydroxynicotinate + NADH + O2 = 2-(formamidomethylene)succinate + NAD(+)
Rhea reaction RHEA:85895

Left side:
- 5-hydroxynicotinate [5-hydroxynicotinate(1−)]: CHEBI:235306; formula C6H4NO3, charge -1; SMILES O=C([O-])c1cncc(O)c1
- NADH [NADH(2−)]: CHEBI:57945; formula C21H27N7O14P2, charge -2; SMILES NC(=O)C1=CN([C@@H]2O[C@H](COP(=O)([O-])OP(=O)([O-])OC[C@H]3O[C@@H](n4cnc5c(N)ncnc54)[C@H](O)[C@@H]3O)[C@@H](O)[C@H]2O)C=CC1
- O2 [dioxygen]: CHEBI:15379; formula O2, charge 0; SMILES O=O
Right side:
- 2-(formamidomethylene)succinate [2-(formamidomethylidene)succinate(2−)]: CHEBI:235313; formula C6H5NO5, charge -2; SMILES O=CNC=C(CC(=O)[O-])C(=O)[O-]
- NAD(+) [NAD(1−)]: CHEBI:57540; formula C21H26N7O14P2, charge -1; SMILES NC(=O)c1ccc[n+]([C@@H]2O[C@H](COP(=O)([O-])OP(=O)([O-])OC[C@H]3O[C@@H](n4cnc5c(N)ncnc54)[C@H](O)[C@@H]3O)[C@@H](O)[C@H]2O)c1
Reaction SMILES (left to right): O=C([O-])C1=CC(O)=CN=C1.NC(=O)C1=CN([C@@H]2O[C@H](COP(=O)([O-])OP(=O)([O-])OC[C@H]3O[C@@H](N4C=NC5=C4N=CN=C5N)[C@H](O)[C@@H]3O)[C@@H](O)[C@H]2O)C=CC1.O=O>>[H]C(=O)NC=C(CC(=O)[O-])C(=O)[O-].NC(=O)C1=CC=C[N+]([C@@H]2O[C@H](COP(=O)([O-])OP(=O)([O-])OC[C@H]3O[C@@H](N4C=NC5=C4N=CN=C5N)[C@H](O)[C@@H]3O)[C@@H](O)[C@H]2O)=C1
Status: approved, chemically balanced.

Enzymes curated in Swiss-Prot (2 proteins, 2 organisms):
- Mesorhizobium japonicum (strain LMG 29417 / CECT 9101 / MAFF 303099) (Mesorhizobium loti (strain MAFF 303099)): mlr6788, 3-hydroxy-2-methylpyridine-5-carboxylate monooxygenase (Q988D3; physiological direction left-to-right; experimental; PMID:17270714, PMID:27568368)
- Pseudomonas sp: 3-hydroxy-2-methylpyridine-5-carboxylate monooxygenase (O08453; physiological direction left-to-right; experimental; PMID:25639849, PMID:9201954, PMID:9207074)

Literature: PMID:27568368
